De novo regulation design shows an effectiveness in altering plant secondary metabolism
A de novo regulation design shows an effectiveness in altering plant secondary metabolism. Mingzhuo Li, et al. J Adv Res. 2022 Mar;37:43-60. PMC9039656, F1

Biosynthetic pathways of nicotine, other tobacco alkaloids, and anthocyanin and their regulations. A, the biosynthetic pathway of Arabidopsis anthocyanin from the step catalyzed by CHS. PAP1, TT8, and TTG1 encode MYB75, bHLH, and WD40 to form a MYB-bHLH-WD40 complex that activates late pathway genes. Gene abbreviations are CHS and CHI: chalcone synthase and isomerase, F3H: flavonone-3-hydroxylase, F3′H and F3′5′H: flavonoid-3′-hydroxylase and 3′5′hydroxylase, DFR: dihydroflavonol reductase, ANS: anthocyanidin synthase, 3-GT: glycosyltransferase. ANR encodes anthocyanidin reductase, a key enzyme toward proanthocyanidin biosynthesis. B, the biosynthetic pathway of nicotine, nornicotine, and tobacco specific nitrosamines (TSNAs) and the regulation mechanism. MYC2 and ERF are two positive transcription factors that activate the expression of most pathway genes. In the absence of isoleucine-jasmonate (Ile-JA), NtJAZ1 and NtJAZ3 repressors bind to MYC2 to inhibit the activation of the pathway genes (red lines). In the presence of bioactive Ile-JA (green arrows), SCFCOI1 perceives this plant hormone to form a new JA-SCFCOI1 complex to bind to NtJAZs and lead them to proteasomal ubiquitination. The degradation of NtJAZs releases MYC2 to activate pathway gene expression toward the biosynthesis of nicotine. Gene abbreviations are AO: aspartate oxidase, QS: quinolinate synthase, QPT2: quinolinate phosphoribosyltransferase 2, ADC: arginine decarboxylase, AIH: agmatine iminohydrolase, ODC: ornithine decarboxylase, MPT1: N-methylputricine transferase 1, MPO1: methylputricine oxidase 1, A622: an isoflavone reductase like enzyme, BBL: berberine bridge enzyme-like protein, and NND: nicotine N-demethylase.

Automatic matches of the figure's words to Homo sapiens gene names (unchecked): LYST, LMO1, ODR4, REG3A, RP9, PDAP1, LPIN1, METTL9, ZNF346, BRD2, ERF, ETF1, KITLG, ODCP
